sodium arsenite (part 3 of 17)
Rattus norvegicus, Comparative Toxicogenomics Database, MeSH C017947

- [sodium arsenite results in increased abundance of Arsenic] which affects the activity of CAT protein (PMID 33127376, 33171135, 36757007)
- [sodium arsenite results in increased abundance of Arsenic] which affects the expression of CAT mRNA (PMID 36757007)
- [sodium arsenite results in increased abundance of Arsenic] which results in decreased activity of CAT protein (PMID 31584213, 32402895, 36822304)
- [sodium arsenite results in increased abundance of Arsenic] which results in increased expression of CAT mRNA (PMID 33127376)
- Sodium Selenite inhibits the reaction [[lead chloride co-treated with Cadmium Chloride co-treated with Mercuric Chloride co-treated with sodium arsenite] results in decreased activity of CAT protein] (PMID 36646412)
- Sodium Selenite inhibits the reaction [sodium arsenite results in decreased expression of CAT mRNA] (PMID 23603382)
- Succimer inhibits the reaction [sodium arsenite results in decreased activity of CAT protein] (PMID 15998567, 31163222)
- Succimer inhibits the reaction [[sodium arsenite results in increased abundance of Arsenic] which results in decreased activity of CAT protein] (PMID 32402895)
- Succimer promotes the reaction [Thioctic Acid inhibits the reaction [sodium arsenite results in decreased activity of CAT protein]] (PMID 15998567)
- sulforaphane inhibits the reaction [[sodium arsenite results in increased abundance of Arsenic] which results in decreased activity of CAT protein] (PMID 37906532)
- Taurine inhibits the reaction [sodium arsenite results in decreased activity of CAT protein] (PMID 19616567)
- Taurine inhibits the reaction [sodium arsenite results in decreased expression of CAT protein] (PMID 19429265)
- Taurine inhibits the reaction [sodium arsenite results in increased activity of CAT protein] (PMID 19672740, 19794907)
- tetrahydrocurcumin inhibits the reaction [sodium arsenite results in decreased activity of CAT protein] (PMID 25869292)
- Thioctic Acid inhibits the reaction [sodium arsenite results in decreased activity of CAT protein] (PMID 15998567, 29214690)
- Thioctic Acid promotes the reaction [Succimer inhibits the reaction [sodium arsenite results in decreased activity of CAT protein]] (PMID 15998567)
- thymoquinone inhibits the reaction [sodium arsenite results in decreased activity of CAT protein] (PMID 30558456)
- Zinc affects the reaction [sodium arsenite results in decreased activity of CAT protein] (PMID 24184500)
- [zinc chloride co-treated with Sodium Selenite] inhibits the reaction [[lead chloride co-treated with Cadmium Chloride co-treated with Mercuric Chloride co-treated with sodium arsenite] results in decreased activity of CAT protein] (PMID 36646412)
- [Zinc co-treated with Vitamin E co-treated with Ascorbic Acid co-treated with sodium arsenite] results in increased activity of CAT protein (PMID 23619517)
- zingerone inhibits the reaction [[sodium arsenite results in increased abundance of Arsenic] which results in decreased activity of CAT protein] (PMID 36822304)
- [sodium arsenite results in increased abundance of Arsenic] which results in decreased expression of CATSPER3 mRNA (PMID 38798119)
- [sodium arsenite results in increased abundance of Arsenic] which results in decreased expression of CATSPER3 protein (PMID 38798119)
- Allopurinol inhibits the reaction [sodium arsenite results in increased expression of CCL2 mRNA] (PMID 15689417)
- Atorvastatin inhibits the reaction [sodium arsenite results in increased expression of CCL2 protein] (PMID 25058445)
- Dimethyl Sulfoxide inhibits the reaction [sodium arsenite results in increased expression of CCL2 mRNA] (PMID 15689417)
- N(G)-nitroarginine-4-nitroanilide analog inhibits the reaction [sodium arsenite results in increased expression of CCL2 mRNA] (PMID 15689417)
- candesartan cilexetil inhibits the reaction [sodium arsenite results in increased expression of CCN2 protein] (PMID 27889505)
- Methylnitrosourea promotes the reaction [sodium arsenite results in increased expression of CCND1 protein] (PMID 38977090)
- Tretinoin inhibits the reaction [sodium arsenite results in decreased expression of CCND1 mRNA] (PMID 21964460)
- Tretinoin inhibits the reaction [sodium arsenite results in decreased expression of CCND1 protein] (PMID 21964460)
- GCLC inhibits the reaction [[sodium arsenite co-treated with Cadmium Chloride co-treated with lead acetate] results in decreased expression of CDH1 mRNA] (PMID 39722890)
- GCLC inhibits the reaction [[sodium arsenite co-treated with Cadmium Chloride co-treated with lead acetate] results in decreased expression of CDH1 protein] (PMID 39722890)
- [sodium arsenite co-treated with Cadmium Chloride co-treated with lead acetate] results in decreased expression of CDH1 protein (PMID 39722890)
- [sodium arsenite co-treated with Cadmium Chloride co-treated with lead acetate] results in increased expression of CDH1 protein (PMID 39722890)
- GCLC inhibits the reaction [[sodium arsenite co-treated with Cadmium Chloride co-treated with lead acetate] results in increased expression of CDH2 protein] (PMID 39722890)
- Tretinoin inhibits the reaction [sodium arsenite results in decreased expression of CDK1 protein] (PMID 21964460)
- Tretinoin inhibits the reaction [sodium arsenite results in decreased expression of CDK4 mRNA] (PMID 21964460)
- 2-(2-amino-3-methoxyphenyl)-4H-1-benzopyran-4-one inhibits the reaction [[sodium arsenite co-treated with lead acetate co-treated with Cadmium Chloride] results in increased phosphorylation of CDK5 protein] (PMID 24481447)
- pyrazolanthrone inhibits the reaction [[sodium arsenite co-treated with lead acetate co-treated with Cadmium Chloride] results in increased phosphorylation of CDK5 protein] (PMID 24481447)
- [sodium arsenite co-treated with lead acetate co-treated with Cadmium Chloride] promotes the reaction [CDK5 protein results in increased phosphorylation of PPARG protein] (PMID 24481447)
- [sodium arsenite co-treated with lead acetate co-treated with Cadmium Chloride] results in increased phosphorylation of and results in increased activity of CDK5 protein (PMID 24481447)
- [Ascorbic Acid co-treated with alpha-Tocopherol] inhibits the reaction [sodium arsenite results in increased expression of CFB mRNA] (PMID 37704839)
- CGA protein inhibits the reaction [sodium arsenite results in decreased expression of SORD protein] (PMID 16483355)
- CGA protein results in decreased susceptibility to sodium arsenite (PMID 20146381)
- [sodium arsenite results in increased abundance of Arsenic] which results in increased expression of CGAS protein (PMID 39693001)
- Curcumin inhibits the reaction [sodium arsenite results in decreased expression of CHAT protein] (PMID 21839772)
- GCLC inhibits the reaction [[sodium arsenite co-treated with Cadmium Chloride co-treated with lead acetate] results in increased expression of CHD2 mRNA] (PMID 39722890)
- Curcumin inhibits the reaction [sodium arsenite results in decreased expression of CHRM2 mRNA] (PMID 24952339)
- PS1145 inhibits the reaction [sodium arsenite results in increased phosphorylation of CHUK protein] (PMID 19616567)
- pyrazolanthrone inhibits the reaction [sodium arsenite results in increased phosphorylation of CHUK protein] (PMID 19616567)
- SB 203580 inhibits the reaction [sodium arsenite results in increased phosphorylation of CHUK protein] (PMID 19616567)
- Taurine inhibits the reaction [sodium arsenite results in increased phosphorylation of CHUK protein] (PMID 19616567)
- [sodium arsenite co-treated with lead acetate co-treated with Cadmium Chloride] results in decreased expression of CNP protein (PMID 23680456)
- sodium arsenite inhibits the reaction [Acetaminophen results in increased expression of CNR1 mRNA] (PMID 24448467, 25128769)
- ethyl 6-(N-(2-chloro-4-fluorophenyl)sulfamoyl)cyclohex-1-ene-1-carboxylate inhibits the reaction [sodium arsenite results in increased expression of COL1A1 protein] (PMID 39083929)
- Quercetin analog inhibits the reaction [sodium arsenite results in increased expression of COL1A1 mRNA] (PMID 20371363)
- [sodium arsenite results in increased abundance of Arsenic] which affects the expression of COL1A1 mRNA (PMID 38798119)
- [sodium arsenite results in increased abundance of Arsenic] which results in increased expression of COL1A1 protein (PMID 37999580)
- IGF2BP2 promotes the reaction [sodium arsenite results in increased expression of COL1A2 protein] (PMID 38714084)
- METTL14 promotes the reaction [sodium arsenite results in increased expression of COL1A2 protein] (PMID 38714084)
- TGFB1 promotes the reaction [sodium arsenite results in increased expression of COL1A2 protein] (PMID 38714084)
- candesartan cilexetil inhibits the reaction [sodium arsenite results in increased expression of COL3A1 protein] (PMID 27889505)
- N-(1,2,3,5,6,7-hexahydro-S-indacen-4-ylcarbamoyl)-4-(2-hydroxy-2-propanyl)-2-furansulfonamide inhibits the reaction [sodium arsenite results in increased expression of COL3A1 protein] (PMID 38564859)
- ethyl 6-(N-(2-chloro-4-fluorophenyl)sulfamoyl)cyclohex-1-ene-1-carboxylate inhibits the reaction [sodium arsenite results in increased expression of COL4A1 protein] (PMID 39083929)
- N-(1,2,3,5,6,7-hexahydro-S-indacen-4-ylcarbamoyl)-4-(2-hydroxy-2-propanyl)-2-furansulfonamide inhibits the reaction [sodium arsenite results in increased expression of COL4A1 protein] (PMID 38564859)
- 3,4-dihydroxyphenylethanol inhibits the reaction [sodium arsenite results in decreased expression of COX1 mRNA] (PMID 28225195)
- 3,4-dihydroxyphenylethanol inhibits the reaction [sodium arsenite results in decreased expression of COX4 mRNA] (PMID 28225195)
- 1,3-dihydro-1-(1-((4-(6-phenyl-1H-imidazo(4,5-g)quinoxalin-7-yl)phenyl)methyl)-4-piperidinyl)-2H-benzimidazol-2-one inhibits the reaction [Curcumin inhibits the reaction [sodium arsenite results in decreased phosphorylation of CREB1 protein]] (PMID 29723552)
- 2-(2-amino-3-methoxyphenyl)-4H-1-benzopyran-4-one inhibits the reaction [Curcumin inhibits the reaction [sodium arsenite results in decreased phosphorylation of CREB1 protein]] (PMID 29723552)
- 3-(3-chloro-4-hydroxyphenylamino)-4-(4-nitrophenyl)-1H-pyrrole-2,5-dione inhibits the reaction [sodium arsenite results in decreased phosphorylation of CREB1 protein] (PMID 29723552)
- Curcumin inhibits the reaction [sodium arsenite results in decreased phosphorylation of CREB1 protein] (PMID 27966075, 29723552)
- [Sodium Fluoride co-treated with sodium arsenite] results in decreased expression of CREB1 protein modified form (PMID 28099871)
- Atorvastatin inhibits the reaction [sodium arsenite results in increased expression of CRP protein] (PMID 25058445)
- Indomethacin promotes the reaction [sodium arsenite results in increased expression of CRYAB mRNA] (PMID 8591993)
- Indomethacin promotes the reaction [sodium arsenite results in increased expression of CRYAB protein] (PMID 8591993)
- Masoprocol promotes the reaction [sodium arsenite results in increased expression of CRYAB mRNA] (PMID 8591993)
- Masoprocol promotes the reaction [sodium arsenite results in increased expression of CRYAB protein] (PMID 8591993)
- Melitten promotes the reaction [sodium arsenite results in increased expression of CRYAB mRNA] (PMID 8591993)
- Melitten promotes the reaction [sodium arsenite results in increased expression of CRYAB protein] (PMID 8591993)
- sodium arsenite inhibits the reaction [Ceruletide affects the localization of CTSB protein] (PMID 17941083)
- Atorvastatin inhibits the reaction [sodium arsenite results in increased expression of CYBA mRNA] (PMID 25218292)
- Grape Seed Extract inhibits the reaction [sodium arsenite results in increased expression of CYBB protein] (PMID 21605584)
- Silybin inhibits the reaction [sodium arsenite results in increased expression of CYBB] (PMID 24062023)
- Sodium Selenite inhibits the reaction [sodium arsenite results in decreased expression of CYP11A1 mRNA] (PMID 39354181)
- [alpha-naphthoflavone results in decreased activity of CYP1A1 protein] inhibits the reaction [Vinyl Compounds analog results in decreased susceptibility to sodium arsenite] (PMID 21621526)
- CYP1A1 protein results in decreased susceptibility to sodium arsenite (PMID 21621526)
- sodium arsenite inhibits the reaction [Methylcholanthrene results in increased expression of and results in increased activity of CYP1A1 protein] (PMID 10329507)
- sodium arsenite inhibits the reaction [Methylcholanthrene results in increased expression of CYP1A1 mRNA] (PMID 10329507)
- Vinyl Compounds analog promotes the reaction [sodium arsenite results in increased expression of CYP1A1 mRNA] (PMID 21621526)
- [Vinyl Compounds analog results in increased expression of CYP1A1 mRNA] which results in decreased susceptibility to sodium arsenite (PMID 21621526)
- sodium arsenite inhibits the reaction [Phenobarbital results in increased expression of CYP2B1 mRNA] (PMID 10329507)
- sodium arsenite inhibits the reaction [Dexamethasone results in increased expression of CYP3A23-3A1 mRNA] (PMID 10329507)
- sodium arsenite inhibits the reaction [Dexamethasone results in increased expression of CYP3A23-3A1 protein] (PMID 17083955)
- sodium arsenite inhibits the reaction [[Rifampin co-treated with NR1I2 protein] results in increased expression of CYP3A23-3A1 mRNA] (PMID 22310326)
- Melatonin inhibits the reaction [sodium arsenite results in increased activity of DDIT3 protein] (PMID 18715270)
- zingerone inhibits the reaction [sodium arsenite results in increased expression of DDIT3 mRNA] (PMID 38897041)
- ferulic acid inhibits the reaction [[sodium arsenite results in increased abundance of Arsenic] which results in decreased expression of DES protein] (PMID 31584213)
- [sodium arsenite results in increased abundance of Arsenic] which results in decreased expression of DES protein (PMID 31584213)
- HNRNPD affects the reaction [sodium arsenite affects the expression of DICER1 mRNA] (PMID 38423337)
- [HNRNPD results in decreased susceptibility to sodium arsenite] which results in decreased expression of DICER1 mRNA (PMID 38423337)
- Curcumin inhibits the reaction [sodium arsenite results in decreased expression of DLG4 protein] (PMID 29723552)
- [sodium arsenite results in increased abundance of Arsenic] which results in decreased expression of DNAH5 mRNA (PMID 38798119)
- [sodium arsenite results in increased abundance of Arsenic] which results in decreased expression of DNALI1 mRNA (PMID 38798119)
- [sodium arsenite results in increased abundance of Arsenic] which results in decreased expression of DNALI1 protein (PMID 38798119)
- [sodium arsenite results in increased abundance of Arsenic] which results in decreased expression of DPY19L2 mRNA (PMID 38798119)
- [sodium arsenite results in increased abundance of Arsenic] which results in decreased expression of DPY19L2 protein (PMID 38798119)
- Curcumin inhibits the reaction [sodium arsenite results in decreased expression of DRD2 protein] (PMID 27966075)
- sodium arsenite promotes the reaction [TIA1 protein binds to ELAV1 protein binds to DYNLL2 protein] (PMID 19171178)
- EGF protein inhibits the reaction [sodium arsenite results in increased phosphorylation of SHC1 protein] (PMID 9710602)
- [EGF protein results in decreased expression of EGFR protein] inhibits the reaction [sodium arsenite results in increased activity of MAPK1 protein] (PMID 9710602)
- [EGF protein results in decreased expression of EGFR protein] inhibits the reaction [sodium arsenite results in increased activity of MAPK3 protein] (PMID 9710602)
- Gefitinib inhibits the reaction [HBEGF protein inhibits the reaction [sodium arsenite results in decreased phosphorylation of and results in decreased activity of EGFR protein]] (PMID 29228391)
- HBEGF protein inhibits the reaction [sodium arsenite results in decreased phosphorylation of and results in decreased activity of EGFR protein] (PMID 29228391)
- HBEGF protein inhibits the reaction [sodium arsenite results in decreased phosphorylation of EGFR protein] (PMID 29228391)
- RTKI cpd inhibits the reaction [sodium arsenite promotes the reaction [SHC1 protein modified form binds to EGFR protein binds to GRB protein]] (PMID 9710602)
- RTKI cpd inhibits the reaction [sodium arsenite results in increased phosphorylation of EGFR protein] (PMID 9710602)
- sodium arsenite promotes the reaction [SHC1 protein modified form binds to EGFR protein binds to GRB protein] (PMID 9710602)
- sodium arsenite results in decreased phosphorylation of and results in decreased activity of EGFR protein (PMID 29228391)
- Suramin inhibits the reaction [sodium arsenite results in increased phosphorylation of EGFR protein] (PMID 9710602)
- zingerone inhibits the reaction [sodium arsenite results in increased expression of EIF2AK3 mRNA] (PMID 38897041)
- Methylnitrosourea promotes the reaction [sodium arsenite results in increased phosphorylation of EIF4EBP1 protein] (PMID 38977090)
- sodium arsenite promotes the reaction [Methylnitrosourea results in increased phosphorylation of EIF4EBP1 protein] (PMID 38977090)
- Benzo(a)pyrene promotes the reaction [sodium arsenite results in increased expression of ENO1 protein] (PMID 16456883)
- sodium arsenite promotes the reaction [Benzo(a)pyrene results in increased expression of ENO1 protein] (PMID 16456883)
- [Acetylcysteine co-treated with Atorvastatin] inhibits the reaction [sodium arsenite results in decreased expression of EPB41 protein] (PMID 20946910)
- Melatonin inhibits the reaction [sodium arsenite results in increased expression of EPO protein] (PMID 37624196)
- Melatonin inhibits the reaction [sodium arsenite results in decreased expression of EPOR protein] (PMID 37624196)
- zingerone inhibits the reaction [sodium arsenite results in increased expression of ERN1 mRNA] (PMID 38897041)
- 4,4',4''-(4-propyl-((1)H)-pyrazole-1,3,5-triyl) tris-phenol inhibits the reaction [[sodium arsenite results in increased abundance of Arsenic] which results in decreased expression of ESR1 protein] (PMID 35993674)
- Acetylcysteine inhibits the reaction [[sodium arsenite results in increased abundance of Arsenic] which results in decreased expression of ESR1 protein] (PMID 32402895)
- IL1RN protein inhibits the reaction [[sodium arsenite results in increased abundance of Arsenic] which results in decreased expression of ESR1 protein] (PMID 35993674)
- Polysaccharides inhibits the reaction [sodium arsenite results in decreased expression of ESR1 protein] (PMID 31163222)
- [sodium arsenite results in increased abundance of Arsenic] which results in decreased expression of ESR1 mRNA (PMID 35993674)
- [sodium arsenite results in increased abundance of Arsenic] which results in decreased expression of ESR1 protein (PMID 32402895, 35993674)
- Succimer inhibits the reaction [sodium arsenite results in decreased expression of ESR1 protein] (PMID 31163222)
- Succimer inhibits the reaction [[sodium arsenite results in increased abundance of Arsenic] which results in decreased expression of ESR1 protein] (PMID 32402895)
- Tretinoin inhibits the reaction [sodium arsenite results in decreased expression of ESR1 mRNA] (PMID 21964460)
- Tretinoin inhibits the reaction [sodium arsenite results in decreased expression of ESR1 protein] (PMID 21964460)
- [Ascorbic Acid co-treated with alpha-Tocopherol] inhibits the reaction [sodium arsenite results in decreased expression of ETNK1 mRNA] (PMID 37704839)
- [Acetylcysteine co-treated with Atorvastatin] inhibits the reaction [sodium arsenite results in increased expression of FADD protein] (PMID 20946910)
- [Atorvastatin co-treated with Acetylcysteine] inhibits the reaction [sodium arsenite results in increased expression of FASLG protein] (PMID 20946910)
- Melatonin inhibits the reaction [sodium arsenite results in increased expression of FBXO32 protein] (PMID 37624196)
- [sodium arsenite results in increased abundance of Arsenic] which results in decreased expression of FCGR2B mRNA (PMID 37999580)
- [sodium arsenite results in increased abundance of Arsenic] which results in decreased expression of FCGR2B protein (PMID 37999580)
- sodium arsenite promotes the reaction [FLNA protein co-treated with NLRP3 protein] (PMID 37740811)
- [Ascorbic Acid co-treated with alpha-Tocopherol] inhibits the reaction [sodium arsenite results in increased expression of FLT4 mRNA] (PMID 37704839)
- RTKI cpd inhibits the reaction [sodium arsenite results in increased expression of FOS mRNA] (PMID 9710602)
- sodium arsenite results in decreased methylation of and results in decreased acetylation of FOS promoter (PMID 38578163)
- [sodium arsenite results in increased abundance of Arsenic] which results in decreased expression of FOXO1 mRNA (PMID 36822304)
- zingerone inhibits the reaction [[sodium arsenite results in increased abundance of Arsenic] which results in decreased expression of FOXO1 mRNA] (PMID 36822304)
- Curcumin inhibits the reaction [sodium arsenite results in decreased expression of FSHB protein] (PMID 31199764)
- Glutathione inhibits the reaction [sodium arsenite results in decreased expression of FSHB protein] (PMID 20580664)
- Polysaccharides inhibits the reaction [sodium arsenite results in decreased expression of FSHB protein] (PMID 31163222)
- [sodium arsenite results in increased abundance of Arsenic] which results in decreased expression of FSHB protein (PMID 38798119)
- Sodium Selenite inhibits the reaction [sodium arsenite results in decreased expression of FSHB protein] (PMID 12883085)
- Succimer inhibits the reaction [sodium arsenite results in decreased expression of FSHB protein] (PMID 31163222)
- Tretinoin inhibits the reaction [sodium arsenite results in decreased expression of FSHB protein] (PMID 21964460)
- [sodium arsenite results in increased abundance of Arsenic] which results in decreased expression of FSIP2 mRNA (PMID 38798119)
- Quercetin analog inhibits the reaction [sodium arsenite results in decreased activity of G6PD protein] (PMID 20371363)
- [Ascorbic Acid co-treated with alpha-Tocopherol] inhibits the reaction [sodium arsenite results in decreased expression of GABPA mRNA] (PMID 37704839)
- [sodium arsenite results in increased abundance of Arsenic] which results in decreased expression of GABRA1 mRNA (PMID 39079579)
- 3-methyladenine inhibits the reaction [sodium arsenite results in decreased expression of GAP43] (PMID 25639566)
- [GAPDH protein co-treated with 3-phosphoglycerate co-treated with NAD] results in increased chemical synthesis of sodium arsenite (PMID 15788719)
- [GAPDH protein co-treated with fructose-1,6-diphosphate co-treated with NAD] results in increased chemical synthesis of sodium arsenite (PMID 15788719)
- Exenatide inhibits the reaction [[sodium arsenite results in increased abundance of Arsenic] which results in decreased expression of GCK protein] (PMID 39657381)
- N-(1,2,3,5,6,7-hexahydro-S-indacen-4-ylcarbamoyl)-4-(2-hydroxy-2-propanyl)-2-furansulfonamide inhibits the reaction [[sodium arsenite results in increased abundance of Arsenic] which results in decreased expression of GCK protein] (PMID 39657381)
- [sodium arsenite results in increased abundance of Arsenic] which results in decreased expression of GCK protein (PMID 39657381)
- carvacrol inhibits the reaction [sodium arsenite results in decreased expression of GCLC mRNA] (PMID 39318027)
- GCLC inhibits the reaction [[sodium arsenite co-treated with Cadmium Chloride co-treated with lead acetate] results in increased expression of SNAI1 mRNA] (PMID 39722890)
- GCLC inhibits the reaction [[sodium arsenite co-treated with Cadmium Chloride co-treated with lead acetate] results in increased expression of SNAI1 protein] (PMID 39722890)
- GCLC inhibits the reaction [[sodium arsenite co-treated with Cadmium Chloride co-treated with lead acetate] results in increased expression of VIM mRNA] (PMID 39722890)
- GCLC inhibits the reaction [[sodium arsenite co-treated with Cadmium Chloride co-treated with lead acetate] results in increased expression of VIM protein] (PMID 39722890)
- GCLC inhibits the reaction [[sodium arsenite co-treated with Cadmium Chloride co-treated with lead acetate] results in increased expression of ZEB1 mRNA] (PMID 39722890)
- GCLC inhibits the reaction [[sodium arsenite co-treated with Cadmium Chloride co-treated with lead acetate] results in increased expression of ZEB1 protein] (PMID 39722890)
- [sodium arsenite co-treated with Cadmium Chloride co-treated with lead acetate] results in decreased expression of GCLC mRNA (PMID 39722890)
- carvacrol inhibits the reaction [sodium arsenite results in decreased expression of GCLM mRNA] (PMID 39318027)
- Acetylcysteine inhibits the reaction [sodium arsenite results in decreased expression of GDF1 protein] (PMID 33360347)
- [Cadmium Chloride co-treated with sodium arsenite co-treated with lead acetate] results in decreased expression of GFAP protein (PMID 20829427)
- CR8 compound inhibits the reaction [[sodium arsenite co-treated with lead acetate co-treated with Cadmium Chloride] results in decreased expression of GFAP protein] (PMID 24481447)
- Gefitinib inhibits the reaction [HBEGF protein inhibits the reaction [sodium arsenite results in decreased expression of GFAP protein]] (PMID 29228391)
- HBEGF protein inhibits the reaction [sodium arsenite results in decreased expression of GFAP protein] (PMID 29228391)
- SB 3CT compound inhibits the reaction [sodium arsenite results in decreased expression of GFAP protein] (PMID 29228391)
- [sodium arsenite co-treated with Cadmium Chloride co-treated with lead acetate] results in increased expression of GFAP protein (PMID 26396915)
- [sodium arsenite co-treated with lead acetate co-treated with Cadmium Chloride] promotes the reaction [PPARG protein binds to GFAP promoter] (PMID 24481447)
- [sodium arsenite co-treated with lead acetate co-treated with Cadmium Chloride] results in decreased expression of GFAP mRNA (PMID 24481447)
- [sodium arsenite co-treated with lead acetate co-treated with Cadmium Chloride] results in decreased expression of GFAP protein (PMID 24481447)
- [[sodium arsenite co-treated with lead acetate co-treated with Cadmium Chloride] results in increased phosphorylation of and results in increased activity of PPARG protein] which results in decreased expression of GFAP protein (PMID 24481447)
- [sodium arsenite results in increased abundance of Arsenic] which results in increased expression of GFAP protein (PMID 39693001)
- Resveratrol inhibits the reaction [sodium arsenite results in increased activity of GLB1 protein] (PMID 23104429)
- [alpha-Tocopherol co-treated with Ascorbic Acid] inhibits the reaction [sodium arsenite results in decreased expression of GLOD4 mRNA] (PMID 39325335)
- [sodium arsenite co-treated with lead acetate co-treated with Cadmium Chloride] results in decreased expression of GLUL protein (PMID 23680456)
- sodium arsenite results in decreased expression of and results in decreased activity of GLUL protein (PMID 22020379)
- [Ascorbic Acid co-treated with alpha-Tocopherol] inhibits the reaction [sodium arsenite results in decreased expression of GNG5-PS3 mRNA] (PMID 37704839)
- ethyl 6-(N-(2-chloro-4-fluorophenyl)sulfamoyl)cyclohex-1-ene-1-carboxylate inhibits the reaction [sodium arsenite results in increased expression of GOT1 protein] (PMID 39083929)
- [alpha-Tocopherol co-treated with Ascorbic Acid] inhibits the reaction [sodium arsenite results in increased expression of GPI mRNA] (PMID 39325335)
- Acetylcysteine inhibits the reaction [[sodium arsenite results in increased abundance of Arsenic] which results in increased activity of GPT protein] (PMID 32402895)
- Bosentan inhibits the reaction [[sodium arsenite results in increased abundance of Arsenic] which results in increased activity of GPT protein] (PMID 33026618)
- carvacrol inhibits the reaction [sodium arsenite results in increased activity of GPT protein] (PMID 39318027)
- coenzyme Q10 inhibits the reaction [sodium arsenite results in increased expression of GPT protein] (PMID 27174133)
- Ellagic Acid inhibits the reaction [sodium arsenite results in increased expression of GPT protein] (PMID 29935397)
- ethyl 6-(N-(2-chloro-4-fluorophenyl)sulfamoyl)cyclohex-1-ene-1-carboxylate inhibits the reaction [sodium arsenite results in increased expression of GPT protein] (PMID 39083929)
- Ginkgo biloba extract inhibits the reaction [sodium arsenite results in increased activity of GPT protein] (PMID 34251737)
- Hesperidin inhibits the reaction [sodium arsenite results in increased activity of GPT protein] (PMID 30066062)
- Melatonin inhibits the reaction [[sodium arsenite results in increased abundance of Arsenic] which results in increased activity of GPT protein] (PMID 38229313)
- naringin inhibits the reaction [sodium arsenite results in increased expression of GPT protein] (PMID 27174133)
- pimagedine inhibits the reaction [sodium arsenite results in increased expression of GPT protein] (PMID 34006163)
- Plant Extracts inhibits the reaction [sodium arsenite results in increased expression of GPT protein] (PMID 29736388)
- S-methylisothiopseudouronium inhibits the reaction [sodium arsenite results in increased expression of GPT protein] (PMID 34006163)
- [[sodium arsenite results in increased abundance of Arsenic] co-treated with [Sodium Fluoride results in increased abundance of Fluorides]] results in decreased activity of GPT protein (PMID 33609566)
- [sodium arsenite results in increased abundance of Arsenic] which results in increased activity of GPT protein (PMID 32402895, 33026618, 38229313)
- Succimer inhibits the reaction [[sodium arsenite results in increased abundance of Arsenic] which results in increased activity of GPT protein] (PMID 32402895)
